EC 1.14.16.1: phenylalanine 4-monooxygenase (BRENDA) (part 1 of 12)
Synonyms: cePAH, DicPAH, EC 1.14.3.1, EC 1.99.1.2, HPAH, L-phenylalanine 4-hydroxylase, oxygenase, phenylalanine 4-mono-, PAH, PheH, phenylalaninase, phenylalanine 4-hydroxylase, phenylalanine hydroxylase, phenylalanine monooxygenase, PheOH, phhA
BRENDA pathways: phenylalanine metabolism
KEGG pathways: Folate biosynthesis; Phenylalanine metabolism; Phenylalanine, tyrosine and tryptophan biosynthesis
MetaCyc pathways: L-phenylalanine degradation I (aerobic); L-phenylalanine degradation V; L-tyrosine biosynthesis IV

Protein:
- Homo sapiens, Rattus norvegicus, Bos taurus, Chromobacterium violaceum, Macaca fascicularis, Pseudomonas sp., Pseudomonas aeruginosa, Chloroflexus aurantiacus, Mus musculus, Gallus gallus, Dictyostelium discoideum, Caenorhabditis elegans, Dictyostelium discoideum AX2, Legionella pneumophila, Legionella pneumophila 130b, Cupriavidus necator, Pseudomonas fluorescens, Pseudomonas putida, Xanthomonas campestris [Kaufman 1987a, Koizumi 1984, Daubner 2000, Kaufman 1987b, Shiman 1987, Abita 1987, Doskeland 1987, Fujisawa 1987, Pember 1987, Nakata 1980, Al-Janabi 1980, Yamashita 1985, Martinez 1991, Martinez 1992, Ledley 1987, Cotton 1975, Bloom 1986, Pember 1986, Abita 1984, Nakata 1979, Letendre 1975, Woo 1974, Shiman 1994a, Shiman 1994b, Kowlessur 1995]
- further papers [Martinez 1995, Kappock 1995, Carr 1995, Doeskeland 1996, Kowlessur 1996, Knappskog 1996, Knappskog 1997, Daubner 1997, Leandro 2000, Andersen 2001, Bjorgo 2001, Ekstrom 2003, Stokka 2003, Thorolfsson 2003, Kinzie 2003, Zoidakis 2004, Miranda 2005, Zoidakis 2005, Pey 2005, Pavon 2006, Kim 2006, Boonyapiwat 2005, Han 2006, Kozak 2006, Teigen 2005]
- further papers [Siltberg-Liberles 2008, Bercovich 2008a, Li 2008, Wang 2007, Zurflueh 2008, Eavri 2007, Patel 2007, Bercovich 2008b, Gramer 2007, Panay 2008, Boonyapiwat 2008, Steventon 2009a, Pey 2009, Patel 2008, Dobrowolski 2009a, Gunasekera 2009, Lartey 2009, Zhuang 2010, Flydal 2010, Li 2011, Leandro 2011, Gersting 2010, Boonyapiwat 2011, Antypa 2010, Jaffe 2013]
- further papers [Roberts 2013, Kim 2012, Flydal 2013, Flydal 2012, Shi 2012, Roberts 2014, Yu 2014, Carluccio 2016, Becher 2016, Fuchs 2014, Vandenbossche 2016]
- ATCC 11299a; Pseudomonas sp. [Guroff 1969]
- Babcock B380 chicken; Gallus gallus [Lartey 2008]
- Schreber, bank vole; Callorhinus ursinus [Donlon 1998]
- Wistar; Rattus norvegicus, Rattus norvegicus Wistar [Goreish 2004]
- a psychrophilic bacterium; Colwellia psychrerythraea 34H [Leiros 2007]
- field mouse; Apodemus sylvaticus [Donlon 1998]
- gene pah; Homo sapiens [Daniele 2007, Okano 2007]
- most probably 2 phenylalanine hydroxylases encoded by different genes; Chromobacterium violaceum [Chen 1998]
- recombinant enzyme; Homo sapiens [Schallreuter 2004]
- PAH (P00439); Homo sapiens [Teigen 1999, Gamez 2000, Leandro 2001, Andreas Andersen 2002, Erlandsen 2002, Stokka 2004, Andersen 2003, Leandro 2006, Pey 2006, Lueleyap 2006, Daniele 2008, Yan 2008, Nascimento 2008, Lee 2008, Steventon 2009a, Brenner 2008, Dobrowolski 2009b, Boonyapiwat 2009, Bik-Multanowski 2008, Steventon 2009b, Stojiljkovic 2009, Daubner 2013, Flydal 2013, Carluccio 2013, Hayakawa 2017]
- PAH (P00439); further papers [Ramirez 2017, Leandro 2017a, Leandro 2017b, Pecimonova 2017, Meisburger 2016, Chadha 2015, Carluccio 2016, Reblova 2015, Baruteau 2014, Shen 2016, Patel 2016]
- Pah (P04176); Rattus norvegicus [Li 2010, Jaffe 2013, Flydal 2013, Zhang 2015, Meisburger 2016, Zhang 2016, Arturo 2016]
- PAH (Q6WRI4); Leishmania major [Lye 2011]
- pah-1 (Q9XYQ5) (wild-type strain N2 and mutant strains, gene pah-1); Caenorhabditis elegans [Calvo 2008]

References:
[Kaufman 1987a] Kaufman, S. Aromatic amino acid hydroxylases (1987), The Enzymes, 3rd Ed. (Boyer, P. D. , ed. ), 18, 217-282.
[Koizumi 1984] Koizumi, S.; Matsushima, Y.; Nagatsu, T.; Linuma, H.; Takeuchi, T.; Umezawa, H. 3,4-Dihydroxystyrene, a novel microbial inhibitor for phenylalanine hydroxylase and other pteridine-dependent monooxygenases (1984), Biochim. Biophys. Acta, 789, 111-118.
[Daubner 2000] Daubner, S.C.; Melendez, J.; Fitzpatrick, P.F. Reversing the substrate specificities of phenylalanine and tyrosine hydroxylase: aspartate 425 of tyrosine hydroxylase is essential for L-DOPA formation (2000), Biochemistry, 39, 9652-9661.
[Kaufman 1987b] Kaufman, S. Phenylalanine 4-monooxygenase from rat liver (1987), Methods Enzymol., 142, 3-17.
[Shiman 1987] Shiman, R. Purification and assay of rat liver phenylalanine 4-monooxygenase (1987), Methods Enzymol., 142, 17-27.
[Abita 1987] Abita, J.P.; Blandin-Savoja, F.; Rey, F. Phenylalanine 4-monooxygenase from human liver (1987), Methods Enzymol., 142, 27-35.
[Doskeland 1987] Doskeland, A.P.; Doskeland, S.O.; Flatmark, T. Phenylalanine 4-monooxygenase from bovine liver (1987), Methods Enzymol., 142, 35-44.
[Fujisawa 1987] Fujisawa, H.; Nakata, H. Phenylalanine 4-monooxygenase from Chromobacterium violaceum (1987), Methods Enzymol., 142, 44-49.
[Pember 1987] Pember, S.O.; Villafranca, J.J.; Benkovic, S.J. Chromobacterium violaceum phenylalanine 4-monooxygenase (1987), Methods Enzymol., 142, 50-56.
[Guroff 1969] Guroff, G.; Rhoads, C.A. Phenylalanine hydroxylation by Pseudomonas species (ATCC 11299a). Nature of the cofactor (1969), J. Biol. Chem., 244, 142-146.
[Nakata 1980] Nakata, H.; Fujisawa, H. Purification and characterization of phenylalanine 4-monooxygenase from rat liver (1980), Biochim. Biophys. Acta, 614, 313-327.
[Al-Janabi 1980] Al-Janabi, J.M. Purification of rat liver phenylalanine hydroxylase by affinity chromatography (1980), Arch. Biochem. Biophys., 200, 603-608.
[Yamashita 1985] Yamashita, M.; Minato, S.; Arai, M.; Kishida, Y.; Nagatsu, T.; Umezawa, H. Purification of phenylalanine hydroxylase from human adult and foetal livers with a monoclonal antibody (1985), Biochem. Biophys. Res. Commun., 133, 202-207.
[Martinez 1991] Martinez, A.; Andersson, K.K.; Haavik, J.; Flatmark, T. EPR and 1H-NMR spectroscopic studies on the paramagnetic iron at the active site of phenylalanine hydroxylase and its interaction with substrates and inhibitors (1991), Eur. J. Biochem., 198, 675-682.
[Martinez 1992] Martinez, A.; Olafsdottir, S.; Haavik, J.; Flatmark, T. Inactivation of purified phenylalanine hydroxylase by dithiothreitol (1992), Biochem. Biophys. Res. Commun., 182, 92-98.
[Ledley 1987] Ledley, F.D.; Grenett, H.E.; Woo, S.L.C. Biochemical characterization of recombinant human phenylalanine hydroxylase produced in Escherichia coli (1987), J. Biol. Chem., 262, 2228-2233.
[Cotton 1975] Cotton, R.G.H.; Grattan, P.J. Phenylalanine hydroxylase of Macaca irus A simple purification by affinity chromatography (1975), Eur. J. Biochem., 60, 427-430.
[Bloom 1986] Bloom, L.M.; Benkovic, S.J.; Gaffney, B.J. Characterization of phenylalanine hydroxylase (1986), Biochemistry, 25, 4204-4210.
[Pember 1986] Pember, S.O.; Villafranca, J.J.; Benkovic, S.J. Phenylalanine hydroxylase from Chromobacterium violaceum is a copper-containing monooxygenase. Kinetics of the reductive activation of the enzyme (1986), Biochemistry, 25, 6611-6619.
[Abita 1984] Abita, J.P.; Parniak, M.; Kaufman, S. The activation of rat liver phenylalanine hydroxylase by limited proteolysis, lysolecithin, and tocopherol phosphate. Changes in conformation and catalytic properties (1984), J. Biol. Chem., 259, 14560-14566.
[Nakata 1979] Nakata, H.; Yamauchi, T.; Fujisawa, H. Phenylalanine hydroxylase from Chromobacterium violaceum. Purification and characterization (1979), J. Biol. Chem., 254, 1829-1833.
[Letendre 1975] Letendre, C.H.; Dickens, G.; Guroff, G. Phenylalanine hydroxylase from Pseudomonas sp. (ATCC 11299a). Purification, molecular weight, and influence of tyrosine metabolites on activation and hydroxylation (1975), J. Biol. Chem., 250, 6672-6678.
[Woo 1974] Woo, S.L.C.; Gillam, S.S.; Woolf, L.I. The isolation and properties of phenylalanine hydroxylase from human liver (1974), Biochem. J., 139, 741-749.
[Shiman 1994a] Shiman, R.; Gray, D.W.; Hill, M.A. Regulation of rat liver phenylalanine hydroxylase. I. Kinetic properties of the enzyme's iron and enzyme reduction site (1994), J. Biol. Chem., 269, 24637-24646.
[Shiman 1994b] Shiman, R.; Xia, T.; Hill, M.A.; Gray, D.W. Regulation of rat liver phenylalanine hydroxylase. II. Substrate binding and the role of activation in the control of enzymic activity (1994), J. Biol. Chem., 269, 24647-24656.
[Kowlessur 1995] Kowlessur, D.; Yang, X.J.; Kaufman, S. Further studies of the role of Ser-16 in the regulation of the activity of phenylalanine hydroxylase (1995), Proc. Natl. Acad. Sci. USA, 92, 4743-4747.
[Martinez 1995] Martinez, A.; Knappskog, P.M.; Olafsdottir, S.; Doskeland, A.P.; Eiken, H.G.; Svebak, R.M.; Bozzini, M.; Apold, J.; Flatmark, T. Expression of recombinant human phenylalanine hydroxylase as fusion protein in Escherichia coli circumvents proteolytic degradation by host cell proteases. Isolation and characterization of the wild-type enzyme (1995), Biochem. J., 306, 589-597.
[Kappock 1995] Kappock, T.J.; Harkins, P.C.; Friedenberg, S.; Caradonna, J.P. Spectroscopic and kinetic properties of unphosphorylated rat hepatic phenylalanine hydroxylase expressed in Escherichia coli. Comparison of resting and activated states (1995), J. Biol. Chem., 270, 30532-30544.
[Carr 1995] Carr, R.T.; Balasubramanian, S.; Hawkins, P.C.D.; Benkovic, S.J. Mechanism of metal-independent hydroxylation by Chromobacterium violaceum phenylalanine hydroxylase (1995), Biochemistry, 34, 7525-7532.
[Doeskeland 1996] Doeskeland, A.P.; Martinez, A.; Knappskog, P.M.; Flatmark, T. Phosphorylation of recombinant human phenylalanine hydroxylase: effect on catalytic activity, substrate activation and protection against non-specific cleavage of the fusion protein by restriction protease (1996), Biochem. J., 313, 409-414.
[Kowlessur 1996] Kowlessur, D.; Citron, B.A.; Kaufman, S. Recombinant human phenylalanine hydroxylase: novel regulatory and structural properties (1996), Arch. Biochem. Biophys., 333, 85-95.
[Knappskog 1996] Knappskog, P.M.; Flatmark, T.; Aarden, J.M.; Haavik, J.; Martinez, A. Structure/function relationships in human phenylalanine hydroxylase. Effect of terminal deletions on the oligomerization, activation and cooperativity of substrate binding to the enzyme (1996), Eur. J. Biochem., 242, 813-821.
[Knappskog 1997] Knappskog, P.M.; Martinez, A. Effect of mutations at Cys237 on the activation state and activity of human phenylalanine hydroxylase (1997), FEBS Lett., 409, 7-11.
[Daubner 1997] Daubner, S.C.; Hillas, P.J.; Fitzpatrick, P.F. Expression and characterization of the catalytic domain of human phenylalanine hydroxylase (1997), Arch. Biochem. Biophys., 348, 295-302.
[Chen 1998] Chen, D.; Frey, P.A. Phenylalanine hydroxylase from Chromobacterium violaceum. Uncoupled oxidation of tetrahydropterin and the role of iron in hydroxylation (1998), J. Biol. Chem., 273, 25594-25601.
[Teigen 1999] Teigen, K.; Froystein, N.A.; Martinez, A. The structural basis of the recognition of phenylalanine and pterin cofactors by phenylalanine hydroxylase: implications for the catalytic mechanism (1999), J. Mol. Biol., 294, 807-823.
[Gamez 2000] Gamez, A.; Perez, B.; Ugarte, M.; Desviat, L.R. Expression analysis of phenylketonuria mutations: effect on folding and stability of the phenylalanine hydroxylase protein (2000), J. Biol. Chem., 275, 29737-29742.
[Leandro 2000] Leandro, P.; Rivera, I.; Lechner, M.C.; de Almeida, I.T.; Konecki, D. The V388M mutation results in a kinetic variant form of phenylalanine hydroxylase (2000), Mol. Genet. Metab., 69, 204-212.
[Donlon 1998] Donlon, J.; Fallon, B.; Barrett, P.; Carroll, O.; Henderson, P.; Fairley, J.S. Hepatic phenylalanine hydroxylase of Clethrionomys glareolus Schreber as a bioindicator of pollution (1998), Biochem. Soc. Trans., 26, S64.
[Andersen 2001] Andersen, O.A.; Flatmark, T.; Hough, E. High resolution crystal structures of the catalytic domain of human phenylalanine hydroxylase in its catalytically active Fe(II) form and binary complex with tetrahydrobiopterin (2001), J. Mol. Biol., 314, 279-291.
[Leandro 2001] Leandro, P.; Lechner, M.C.; Tavares de Almeida, I.; Konecki, D. Glycerol increases the yield and activity of human phenylalanine hydroxylase mutant enzymes produced in a prokaryotic expression system (2001), Mol. Genet. Metab., 73, 173-178.
[Bjorgo 2001] Bjorgo, E.; De Carvalho, R.M.N.; Flatmark, T. A comparison of kinetic and regulatory properties of the tetrameric and dimeric forms of wild-type and Thr427->Pro mutant human phenylalanine hydroxylase. Contribution of the flexible hinge region Asp425-Gln429 to the tetramerization and cooperative substrate binding (2001), Eur. J. Biochem., 268, 997-1005.
[Andreas Andersen 2002] Andreas Andersen, O.; Flatmark, T.; Hough, E. Crystal structure of the ternary complex of the catalytic domain of human phenylalanine hydroxylase with tetrahydrobiopterin and 3-(2-thienyl)-L-alanine, and its implications for the mechanism of catalysis and substrate activation (2002), J. Mol. Biol., 320, 1095-1108.
[Erlandsen 2002] Erlandsen, H.; Kim, J.Y.; Patch, M.G.; Han, A.; Volner, A.; Abu-Omar, M.M.; Stevens, R.C. Structural comparison of bacterial and human iron-dependent phenylalanine hydroxylases: similar fold, different stability and reaction rates (2002), J. Mol. Biol., 320, 645-661.
[Ekstrom 2003] Ekstrom, F.; Stier, G.; Eaton, J.T.; Sauer, U.H. Crystallization and X-ray analysis of a bacterial non-haem iron-containing phenylalanine hydroxylase from the Gram-negative opportunistic pathogen Pseudomonas aeruginosa (2003), Acta Crystallogr. Sect. D, 59, 1310-1312.
[Schallreuter 2004] Schallreuter, K.U.; Wazir, U.; Kothari, S.; Gibbons, N.C.; Moore, J.; Wood, J.M. Human phenylalanine hydroxylase is activated by H2O2: a novel mechanism for increasing the L-tyrosine supply for melanogenesis in melanocytes (2004), Biochem. Biophys. Res. Commun., 322, 88-92.
[Stokka 2003] Stokka, A.J.; Flatmark, T. Substrate-induced conformational transition in human phenylalanine hydroxylase as studied by surface plasmon resonance analyses: the effect of terminal deletions, substrate analogues and phosphorylation (2003), Biochem. J., 369, 509-518.
[Thorolfsson 2003] Thorolfsson, M.; Teigen, K.; Martinez, A. Activation of phenylalanine hydroxylase: effect of substitutions at Arg68 and Cys237 (2003), Biochemistry, 42, 3419-3428.
[Goreish 2004] Goreish, A.H.; Bednar, S.; Jones, H.; Mitchell, S.C.; Steventon, G.B. Phenylalanine 4-monooxygenase and the S-oxidation of S-carboxymethyl-L-cysteine (2004), Drug Metabol. Drug Interact., 20, 159-174.
[Kinzie 2003] Kinzie, S.D.; Thevis, M.; Ngo, K.; Whitelegge, J.; Loo, J.A.; Abu-Omar, M.M. Posttranslational hydroxylation of human phenylalanine hydroxylase is a novel example of enzyme self-repair within the second coordination sphere of catalytic iron (2003), J. Am. Chem. Soc., 125, 4710-4711.
[Stokka 2004] Stokka, A.J.; Carvalho, R.N.; Barroso, J.F.; Flatmark, T. Probing the role of crystallographically defined/predicted hinge-bending regions in the substrate-induced global conformational transition and catalytic activation of human phenylalanine hydroxylase by single-site mutagenesis (2004), J. Biol. Chem., 279, 26571-26580.
[Zoidakis 2004] Zoidakis, J.; Sam, M.; Volner, A.; Han, A.; Vu, K.; Abu-Omar, M.M. Role of the second coordination sphere residue tyrosine 179 in substrate affinity and catalytic activity of phenylalanine hydroxylase (2004), J. Biol. Inorg. Chem., 9, 289-296.
[Miranda 2005] Miranda, F.F.; Kolberg, M.; Andersson, K.K.; Geraldes, C.F.; Martinez, A. The active site residue tyrosine 325 influences iron binding and coupling efficiency in human phenylalanine hydroxylase (2005), J. Inorg. Biochem., 99, 1320-1328.
[Zoidakis 2005] Zoidakis, J.; Loaiza, A.; Vu, K.; Abu-Omar, M.M. Effect of temperature, pH, and metals on the stability and activity of phenylalanine hydroxylase from Chromobacterium violaceum (2005), J. Inorg. Biochem., 99, 771-775.
[Andersen 2003] Andersen, O.A.; Stokka, A.J.; Flatmark, T.; Hough, E. 2.0A resolution crystal structures of the ternary complexes of human phenylalanine hydroxylase catalytic domain with tetrahydrobiopterin and 3-(2-thienyl)-L-alanine or L-norleucine: substrate specificity and molecular motions related to substrate binding (2003), J. Mol. Biol., 333, 747-757.
[Pey 2005] Pey, A.L.; Martinez, A. The activity of wild-type and mutant phenylalanine hydroxylase and its regulation by phenylalanine and tetrahydrobiopterin at physiological and pathological concentrations: An isothermal titration calorimetry study (2005), Mol. Genet. Metab., 86, S43-53.
[Pavon 2006] Pavon, J.A.; Fitzpatrick, P.F. Insights into the catalytic mechanisms of phenylalanine and tryptophan hydroxylase from kinetic isotope effects on aromatic hydroxylation (2006), Biochemistry, 45, 11030-11037.
[Leandro 2006] Leandro, J.; Nascimento, C.; Tavares de Almeida, I.; Leandro, P. Co-expression of different subunits of human phenylalanine hydroxylase: Evidence of negative interallelic complementation (2006), Biochim. Biophys. Acta, 1762, 544-550.
[Kim 2006] Kim, S.W.; Jung, J.; Oh, H.J.; Kim, J.; Lee, K.S.; Lee, D.H.; Park, C.; Kimm, K.; Koo, S.K.; Jung, S.C. Structural and functional analyses of mutations of the human phenylalanine hydroxylase gene (2006), Clin. Chim. Acta, 365, 279-287.
[Boonyapiwat 2005] Boonyapiwat, B.; Panagopoulos, P.; Jones, H.; Mitchell, S.C.; Forbes, B.; Steventon, G.B. Phenylalanine 4-monooxygenase and the S-oxidation of S-carboxymethyl-L-cysteine in HepG2 cells (2005), Drug Metabol. Drug Interact., 21, 1-18.
[Pey 2006] Pey, A.L.; Martinez, A.; Charubala, R.; Maitland, D.J.; Teigen, K.; Calvo, A.; Pfleiderer, W.; Wood, J.M.; Schallreuter, K.U. Specific interaction of the diastereomers 7(R)- and 7(S)-tetrahydrobiopterin with phenylalanine hydroxylase: implications for understanding primapterinuria and vitiligo (2006), FASEB J., 20, 2130-2132.
[Han 2006] Han, A.Y.; Lee, A.Q.; Abu-Omar, M.M. EPR and UV-Vis studies of the nitric oxide adducts of bacterial phenylalanine hydroxylase: effects of cofactor and substrate on the iron environment (2006), Inorg. Chem., 45, 4277-4283.
[Kozak 2006] Kozak, L.; Hrabincova, E.; Kintr, J.; Horky, O.; Zapletalova, P.; Blahakova, I.; Mejstrik, P.; Prochazkova, D. Identification and characterization of large deletions in the phenylalanine hydroxylase (PAH) gene by MLPA: evidence for both homologous and non-homologous mechanisms of rearrangement (2006), Mol. Genet. Metab., 89, 300-309.
[Lueleyap 2006] Lueleyap, H.U.; Alptekin, D.; Pazarba?i, A.; Kasap, M.; Kasap, H.; Demirhindi, H.; Mungan, N.; Ozer, G.; Froster, U.G. The importance of arginine mutation for the evolutionary structure and function of phenylalanine hydroxylase gene (2006), Mutat. Res., 601, 39-45.
[Teigen 2005] Teigen, K.; Jensen, V.R.; Martinez, A. The reaction mechanism of phenylalanine hydroxylase. - A question of coordination (2005), Pteridines, 16, 27-34.
[Siltberg-Liberles 2008] Siltberg-Liberles, J.; Martinez, A. Searching distant homologs of the regulatory ACT domain in phenylalanine hydroxylase (2008), Amino Acids, 36, 235-249.
[Daniele 2007] Daniele, A.; Cardillo, G.; Pennino, C.; Carbone, M.T.; Scognamiglio, D.; Correra, A.; Pignero, A.; Castaldo, G.; Salvatore, F. Molecular epidemiology of phenylalanine hydroxylase deficiency in Southern Italy: a 96% detection rate with ten novel mutations (2007), Ann. Hum. Genet., 71, 185-193.
[Bercovich 2008a] Bercovich, D.; Elimelech, A.; Yardeni, T.; Korem, S.; Zlotogora, J.; Gal, N.; Goldstein, N.; Vilensky, B.; Segev, R.; Avraham, S.; Loewenthal, R.; Schwartz, G.; Anikster, Y. A mutation analysis of the phenylalanine hydroxylase (PAH) gene in the Israeli population (2008), Ann. Hum. Genet., 72, 305-309.
[Li 2008] Li, J.; Fitzpatrick, P.F. Characterization of metal ligand mutants of phenylalanine hydroxylase: Insights into the plasticity of a 2-histidine-1-carboxylate triad (2008), Arch. Biochem. Biophys., 475, 164-168.
[Daniele 2008] Daniele, A.; Cardillo, G.; Pennino, C.; Carbone, M.T.; Scognamiglio, D.; Esposito, L.; Correra, A.; Castaldo, G.; Zagari, A.; Salvatore, F. Five human phenylalanine hydroxylase proteins identified in mild hyperphenylalaninemia patients are disease-causing variants (2008), Biochim. Biophys. Acta, 1782, 378-384.
[Calvo 2008] Calvo, A.C.; Pey, A.L.; Ying, M.; Loer, C.M.; Martinez, A. Anabolic function of phenylalanine hydroxylase in Caenorhabditis elegans (2008), FASEB J., 22, 3046-3058.
[Wang 2007] Wang, L.; Surendran, S.; Michals-Matalon, K.; Bhatia, G.; Tanskley, S.; Koch, R.; Grady, J.; Tyring, S.K.; Stevens, R.C.; Guttler, F.; Matalon, R. Mutations in the regulatory domain of phenylalanine hydroxylase and response to tetrahydrobiopterin (2007), Genet. Test., 11, 174-178.
[Zurflueh 2008] Zurflueh, M.R.; Zschocke, J.; Lindner, M.; Feillet, F.; Chery, C.; Burlina, A.; Stevens, R.C.; Thoeny, B.; Blau, N. Molecular genetics of tetrahydrobiopterin-responsive phenylalanine hydroxylase deficiency (2008), Hum. Mutat., 29, 167-175.
[Leiros 2007] Leiros, H.K.; Pey, A.L.; Innselset, M.; Moe, E.; Leiros, I.; Steen, I.H.; Martinez, A. Structure of phenylalanine hydroxylase from Colwellia psychrerythraea 34H, a monomeric cold active enzyme with local flexibility around the active site and high overall stability (2007), J. Biol. Chem., 282, 21973-21986.
[Eavri 2007] Eavri, R.; Lorberboum-Galski, H. A novel approach for enzyme replacement therapy. The use of phenylalanine hydroxylase-based fusion proteins for the treatment of phenylketonuria (2007), J. Biol. Chem., 282, 23402-23409.
[Yan 2008] Yan, S.; Wu, G. Connecting mutant phenylalanine hydroxylase with phenylketonuria (2008), J. Clin. Monit. Comput., 22, 333-342.
[Patel 2007] Patel, N.G.; Iliadou, C.; Boonyapiwat, B.; Barlow, D.J.; Forbes, B.; Mitchell, S.C.; Steventon, G.B. Enzyme kinetic and molecular modelling studies of sulphur-containing substrates of phenylalanine 4-monooxygenase (2007), J. Enzyme Inhib. Med. Chem., 23, 958-63.
[Bercovich 2008b] Bercovich, D.; Elimelech, A.; Zlotogora, J.; Korem, S.; Yardeni, T.; Gal, N.; Goldstein, N.; Vilensky, B.; Segev, R.; Avraham, S.; Loewenthal, R.; Schwartz, G.; Anikster, Y. Genotype-phenotype correlations analysis of mutations in the phenylalanine hydroxylase (PAH) gene (2008), J. Hum. Genet., 53, 407-418.
[Gramer 2007] Gramer, G.; Burgard, P.; Garbade, S.F.; Lindner, M. Effects and clinical significance of tetrahydrobiopterin supplementation in phenylalanine hydroxylase-deficient hyperphenylalaninaemia (2007), J. Inherit. Metab. Dis., 30, 556-562.
[Okano 2007] Okano, Y.; Takatori, K.; Kudo, S.; Sakaguchi, T.; Asada, M.; Kajiwara, M.; Yamano, T. Effects of tetrahydrobiopterin and phenylalanine on in vivo human phenylalanine hydroxylase by phenylalanine breath test (2007), Mol. Genet. Metab., 92, 308-314.
[Lartey 2008] Lartey, F.M.; Austic, R.E. Phenylalanine requirement, imbalance, and dietary excess in one-week-old chicks: growth and phenylalanine hydroxylase activity (2008), Poult. Sci., 87, 291-297.
[Nascimento 2008] Nascimento, C.; Leandro, J.; Tavares de Almeida, I.; Leandro, P. Modulation of the activity of newly synthesized human phenylalanine hydroxylase mutant proteins by low-molecular-weight compounds (2008), Protein J., 27, 392-400.
[Panay 2008] Panay, A.J.; Fitzpatrick, P.F. Kinetic isotope effects on aromatic and benzylic hydroxylation by Chromobacterium violaceum phenylalanine hydroxylase as probes of chemical mechanism and reactivity (2008), Biochemistry, 47, 11118-11124.
[Boonyapiwat 2008] Boonyapiwat, B.; Forbes, B.; Mitchell, S.; Steventon, G.B. Phenylalanine 4-monooxygenase and the S-oxidation of S-carboxymethyl-L-cysteine by human cytosolic fractions (2008), Drug Metabol. Drug Interact., 23, 261-282.
[Lee 2008] Lee, Y.W.; Lee, D.H.; Kim, N.D.; Lee, S.T.; Ahn, J.Y.; Choi, T.Y.; Lee, Y.K.; Kim, S.H.; Kim, J.W.; Ki, C.S. Mutation analysis of PAH gene and characterization of a recurrent deletion mutation in Korean patients with phenylketonuria (2008), Exp. Mol. Med., 40, 533-540.
[Steventon 2009a] Steventon, G.B.; Mitchell, S.C. Phenylalanine 4-monooxygenase and the role of endobiotic metabolism enzymes in xenobiotic biotransformation (2009), Expert. Opin. Drug Metab. Toxicol., 5, 1213-1221.
[Brenner 2008] Brenner, E.; Smagulova, F.; Morozov, I. Independent origin of rare Y168H mutation of human phenylalanine hydroxylase gene in Russia (2008), Genetika, 44, 1435-1437.
[Pey 2009] Pey, A.L.; Martinez, A. Iron binding effects on the kinetic stability and unfolding energetics of a thermophilic phenylalanine hydroxylase from Chloroflexus aurantiacus (2009), J. Biol. Inorg. Chem., 14, 521-531.
[Patel 2008] Patel, N.; Iliadou, C.; Boonyapiwat, B.; Barlow, D.; Forbes, B.; Mitchell, S.; Steventon, G. Enzyme kinetic and molecular modelling studies of sulphur-containing substrates of phenylalanine 4-monooxygenase (2008), J. Enzyme Inhib. Med. Chem., 23, 958-963.
[Dobrowolski 2009a] Dobrowolski, S.F.; Borski, K.; Ellingson, C.C.; Koch, R.; Levy, H.L.; Naylor, E.W. A limited spectrum of phenylalanine hydroxylase mutations is observed in phenylketonuria patients in western Poland and implications for treatment with 6R tetrahydrobiopterin (2009), J. Hum. Genet., 54, 335-339.
[Dobrowolski 2009b] Dobrowolski, S.F.; Pey, A.L.; Koch, R.; Levy, H.; Ellingson, C.C.; Naylor, E.W.; Martinez, A. Biochemical characterization of mutant phenylalanine hydroxylase enzymes and correlation with clinical presentation in hyperphenylalaninaemic patients (2009), J. Inherit. Metab. Dis., 32, 10-21.
[Boonyapiwat 2009] Boonyapiwat, B.; Panaretou, B.; Forbes, B.; Mitchell, S.C.; Steventon, G.B. Human phenylalanine monooxygenase and thioether metabolism (2009), J. Pharm. Pharmacol., 61, 63-67.
[Bik-Multanowski 2008] Bik-Multanowski, M.; Pietrzyk, J.; Didycz, B.; Szymczakiewicz-Multanowska, A. Development of a model for assessment of phenylalanine hydroxylase activity in newborns with phenylketonuria receiving tetrahydrobiopterin: A potential for practical implementation (2008), Mol. Genet. Metab., 94, 389-390.
[Steventon 2009b] Steventon, G.B.; Mitchell, S.C.; Perez, B.; Desviat, L.R.; Ugarte, M. The activity of wild type and mutant phenylalanine hydroxylase with respect to the C-oxidation of phenylalanine and the S-oxidation of S-carboxymethyl-L-cysteine (2009), Mol. Genet. Metab., 96, 27-31.
[Gunasekera 2009] Gunasekera, R.S.; Hyland, K. In vivo regulation of phenylalanine hydroxylase in the genetic mutant hph-1 mouse model (2009), Mol. Genet. Metab., 98, 264-272.
[Lartey 2009] Lartey, F.M.; Austic, R.E. Phenylalanine hydroxylase activity and expression in chicks subjected to phenylalanine imbalance or phenylalanine toxicity (2009), Poult. Sci., 88, 774-783.
[Stojiljkovic 2009] Stojiljkovic, M.; Perez, B.; Desviat, L.R.; Aguado, C.; Ugarte, M.; Pavlovic, S. The missense p.S231F phenylalanine hydroxylase gene mutation causes complete loss of enzymatic activity in vitro (2009), Protein J., 28, 294-299.
[Zhuang 2010] Zhuang, N.; Seo, K.H.; Chen, C.; Kim, H.L.; Park, Y.S.; Lee, K.H. Purification, crystallization and crystallographic analysis of Dictyostelium discoideum phenylalanine hydroxylase in complex with dihydrobiopterin and FeIII (2010), Acta Crystallogr. Sect. F, 66, 463-466.
[Flydal 2010] Flydal, M.I.; Mohn, T.C.; Pey, A.L.; Siltberg-Liberles, J.; Teigen, K.; Martinez, A. Superstoichiometric binding of L-Phe to phenylalanine hydroxylase from Caenorhabditis elegans: evolutionary implications (2010), Amino Acids, 39, 1463-1475.
[Li 2011] Li, J.; Ilangovan, U.; Daubner, S.C.; Hinck, A.P.; Fitzpatrick, P.F. Direct evidence for a phenylalanine site in the regulatory domain of phenylalanine hydroxylase (2011), Arch. Biochem. Biophys., 505, 250-255.
[Li 2010] Li, J.; Dangott, L.J.; Fitzpatrick, P.F. Regulation of phenylalanine hydroxylase: conformational changes upon phenylalanine binding detected by hydrogen/deuterium exchange and mass spectrometry (2010), Biochemistry, 49, 3327-3335.
[Leandro 2011] Leandro, J.; Leandro, P.; Flatmark, T. Heterotetrameric forms of human phenylalanine hydroxylase: co-expression of wild-type and mutant forms in a bicistronic system (2011), Biochim. Biophys. Acta, 1812, 602-612.
[Gersting 2010] Gersting, S.W.; Staudigl, M.; Truger, M.S.; Messing, D.D.; Danecka, M.K.; Sommerhoff, C.P.; Kemter, K.F.; Muntau, A.C. Activation of phenylalanine hydroxylase induces positive cooperativity toward the natural cofactor (2010), J. Biol. Chem., 285, 30686-30697.
[Boonyapiwat 2011] Boonyapiwat, B.; Mitchell, S.; Steventon, G. Recombinant heteromeric phenylalanine monooxygenase and the oxygenation of carbon and sulfur substrates (2011), J. Pharm. Pharmacol., 63, 558-564.
[Lye 2011] Lye, L.F.; Kang, S.O.; Nosanchuk, J.D.; Casadevall, A.; Beverley, S.M. Phenylalanine hydroxylase (PAH) from the lower eukaryote Leishmania major (2011), Mol. Biochem. Parasitol., 175, 58-67.
[Antypa 2010] Antypa, A.; Rebello, C.; Biernacka, A.; Krajewski, K.; Cassam, J.; Mitchell, S.C.; Steventon, G.B. Post-translational activation of human phenylalanine 4-monooxygenase from an endobiotic to a xenobiotic enzyme by reactive oxygen and reactive nitrogen species (2010), Xenobiotica, 40, 319-330.
[Jaffe 2013] Jaffe, E.K.; Stith, L.; Lawrence, S.H.; Andrake, M.; Dunbrack, R.L. A new model for allosteric regulation of phenylalanine hydroxylase: implications for disease and therapeutics (2013), Arch. Biochem. Biophys., 530, 73-82.
[Roberts 2013] Roberts, K.M.; Pavon, J.A.; Fitzpatrick, P.F. Kinetic mechanism of phenylalanine hydroxylase: intrinsic binding and rate constants from single-turnover experiments (2013), Biochemistry, 52, 1062-1073.
[Daubner 2013] Daubner, S.C.; Avila, A.; Bailey, J.O.; Barrera, D.; Bermudez, J.Y.; Giles, D.H.; Khan, C.A.; Shaheen, N.; Thompson, J.W.; Vasquez, J.; Oxley, S.P.; Fitzpatrick, P.F. Mutagenesis of a specificity-determining residue in tyrosine hydroxylase establishes that the enzyme is a robust phenylalanine hydroxylase but a fragile tyrosine hydroxylase (2013), Biochemistry, 52, 1446-1455.
[Kim 2012] Kim, H.L.; Park, M.B.; Kim, Y.; Yang, Y.G.; Lee, S.W.; Zhuang, N.; Lee, K.H.; Park, Y.S. Dictyostelium phenylalanine hydroxylase is activated by its substrate phenylalanine (2012), FEBS Lett., 586, 3596-3600.
[Flydal 2013] Flydal, M.I.; Martinez, A. Phenylalanine hydroxylase: function, structure, and regulation (2013), IUBMB Life, 65, 341-349.
[Flydal 2012] Flydal, M.I.; Chatfield, C.H.; Zheng, H.; Gunderson, F.F.; Aubi, O.; Cianciotto, N.P.; Martinez, A. Phenylalanine hydroxylase from Legionella pneumophila is a thermostable enzyme with a major functional role in pyomelanin synthesis (2012), PLoS ONE, 7, e46209.
[Carluccio 2013] Carluccio, C.; Fraternali, F.; Salvatore, F.; Fornili, A.; Zagari, A. Structural features of the regulatory ACT domain of phenylalanine hydroxylase (2013), PLoS ONE, 8, e79482.
[Shi 2012] Shi, Z.; Sellers, J.; Moult, J. Protein stability and in vivo concentration of missense mutations in phenylalanine hydroxylase (2012), Proteins, 80, 61-70.
[Roberts 2014] Roberts, K.M.; Khan, C.A.; Hinck, C.S.; Fitzpatrick, P.F. Activation of phenylalanine hydroxylase by phenylalanine does not require binding in the active site (2014), Biochemistry, 53, 7846-7853 .
[Zhang 2015] Zhang, S.; Hinck, A.P.; Fitzpatrick, P.F. The amino acid specificity for activation of phenylalanine hydroxylase matches the specificity for stabilization of regulatory domain dimers (2015), Biochemistry, 54, 5167-5174 .
[Hayakawa 2017] Hayakawa, D.; Yamaotsu, N.; Nakagome, I.; Ozawa, S.I.; Yoshida, T.; Hirono, S. In silico analyses of the effects of a point mutation and a pharmacological chaperone on the thermal fluctuation of phenylalanine hydroxylase (2017), Biophys. Chem., 228, 47-54 .
[Ramirez 2017] Ramirez, A.M.; Rodriguez-Lopez, A.; Ardila, A.; Beltran, L.; Patarroyo, C.A.; Melendez, A.D.P.; Sanchez, O.F.; Almeciga-Diaz, C.J. Production of human recombinant phenylalanine hydroxylase in Lactobacillus plantarum for gastrointestinal delivery (2017), Eur. J. Pharm. Sci., 109, 48-55 .
[Leandro 2017a] Leandro, J.; Stokka, A.J.; Teigen, K.; Andersen, O.A.; Flatmark, T. Substituting Tyr138 in the active site loop of human phenylalanine hydroxylase affects catalysis and substrate activation (2017), FEBS Open Bio, 7, 1026-1036 .
[Leandro 2017b] Leandro, J.; Saraste, J.; Leandro, P.; Flatmark, T. PKU mutation p.G46S prevents the stereospecific binding of L-phenylalanine to the dimer of human phenylalanine hydroxylase regulatory domain (2017), FEBS open bio, 7, 195-203 .
[Pecimonova 2017] Pecimonova, M.; Polak, E.; Csicsay, F.; Reblova, K.; Stojiljkovic, M.; Levarski, Z.; Skultety, L.; Kadasi, L.; Soltysova, A. Functional and structural characterisation of 5 missense mutations of the phenylalanine hydroxylase (2017), Gen. Physiol. Biophys., 36, 361-371 .
[Yu 2014] Yu, W.; He, J.; Yang, X.; Zou, H.; Gui, J.; Wang, R.; Yang, L.; Wang, Z.; Lei, Q. Characterization of phenylalanine hydroxylase gene mutations in phenylketonuria in Xinjiang of China (2014), Int. J. Clin. Exp. Med., 7, 4406-4412 .
[Meisburger 2016] Meisburger, S.P.; Taylor, A.B.; Khan, C.A.; Zhang, S.; Fitzpatrick, P.F.; Ando, N. Domain movements upon activation of phenylalanine hydroxylase characterized by crystallography and chromatography-coupled small-angle X-ray scattering (2016), J. Am. Chem. Soc., 138, 6506-6516 .
[Zhang 2016] Zhang, S.; Fitzpatrick, P.F. Identification of the allosteric site for phenylalanine in rat phenylalanine hydroxylase (2016), J. Biol. Chem., 291, 7418-7425 .
[Chadha 2015] Chadha, N.; Tiwari, A.K.; Kumar, V.; Milton, M.D.; Mishra, A.K. In silico thermodynamics stability change analysis involved in BH4 responsive mutations in phenylalanine hydroxylase QM/MM and MD simulations analysis (2015), J. Biomol. Struct. Dyn., 33, 573-583 .
[Carluccio 2016] Carluccio, C.; Fraternali, F.; Salvatore, F.; Fornili, A.; Zagari, A. Towards the identification of the allosteric Phe-binding site in phenylalanine hydroxylase (2016), J. Biomol. Struct. Dyn., 34, 497-507 .
[Reblova 2015] Reblova, K.; Kulhanek, P.; Fajkusova, L. Computational study of missense mutations in phenylalanine hydroxylase (2015), J. Mol. Model., 21, 70 .
[Baruteau 2014] Baruteau, J.; Nyabi, O.; Najimi, M.; Fauvart, M.; Sokal, E. Adult human liver mesenchymal progenitor cells express phenylalanine hydroxylase (2014), J. Pediatr. Endocrinol. Metab., 27, 863-868 .
[Shen 2016] Shen, N.; Heintz, C.; Thiel, C.; Okun, J.G.; Hoffmann, G.F.; Blau, N. Co-expression of phenylalanine hydroxylase variants and effects of interallelic complementation on in vitro enzyme activity and genotype-phenotype correlation (2016), Mol. Genet. Metab., 117, 328-335 .
[Becher 2016] Becher, I.; Werner, T.; Doce, C.; Zaal, E.A.; Toegel, I.; Khan, C.A.; Rueger, A.; Muelbaier, M.; Salzer, E.; Berkers, C.R.; Fitzpatrick, P.F.; Bantscheff, M.; Savitski, M.M. Thermal profiling reveals phenylalanine hydroxylase as an off-target of panobinostat (2016), Nat. Chem. Biol., 12, 908-910 .
[Arturo 2016] Arturo, E.; Gupta, K.; Héroux, A.; Stith, L.; Cross, P.; Parker, E.; Loll, P.; Jaffe, E. First structure of full-length mammalian phenylalanine hydroxylase reveals the architecture of an autoinhibited tetramer (2016), Proc. Natl. Acad. Sci. USA, 113, 2394-2399 .
[Fuchs 2014] Fuchs, J.; Fuchs, D.; Liedl, K. Dynamic regulation of phenylalanine hydroxylase (2014), Pteridines, 25, 33-39 .
[Patel 2016] Patel, D.; Kopec, J.; Fitzpatrick, F.; McCorvie, T.J.; Yue, W.W. Structural basis for ligand-dependent dimerization of phenylalanine hydroxylase regulatory domain (2016), Sci. Rep., 6, 23748 .
[Vandenbossche 2016] Vandenbossche, E.; Lucas, C.; Mistry, L.; Garfield, E.; Mitchell, S.; Steventon, G. Phenylalanine monooxygenase and the sulfur oxygenation of S-carboxymethyl-L-cysteine in mice (2016), Xenobiotica, 46, 379-384 .